Drug: Prussian blue insoluble (USAN)
KEGG drug D05647
Also called: Ferric hexacyanoferrate (II); Radiogardase (TN)

## Properties
Formula: (Fe. (CN)6)3. 4Fe
Exact mass: 859.5999
Mol weight: 859.23

## Efficacy
Antidote (cesium, thallium)

## Classification
Anatomical Therapeutic Chemical (ATC) classification > V VARIOUS > V03 ALL OTHER THERAPEUTIC PRODUCTS > V03A ALL OTHER THERAPEUTIC PRODUCTS > V03AB Antidotes > V03AB31 Prussian blue
USP drug classification > Electrolytes/Minerals/Metals/Vitamins > Electrolyte/Mineral/Metal Modifiers > Prussian Blue
New drug approvals in the USA [br08319.html] > New molecular entities and new therapeutic biological products
New drug approvals in the USA, Europe and Japan [br08328.html] > Approval dates by FDA, EMA and PMDA

## Comment
treatment of patients with known or suspected internal contamination with radioactive cesium and/or non-radioactive thallium to increase their rates of elimination
ATC code: V03AB31
Product: D05647<US>

## Cross-references
CAS: 14038-43-8
PubChem: 47207309
J-GLOBAL: J203.572C
